Phenylacetyl-CoA catabolic pathway (core) (SEED subsystem)

Functional roles, each with the reactions it catalyses.

Phenylacetaldehyde dehydrogenase (EC 1.2.1.39)
  H2O + NAD + alpha-Tolualdehyde <=> NADH + H+ + PACT (rxn01840)
Phenylacetate-coenzyme A ligase (EC 6.2.1.30) PaaF
  ATP + CoA + PACT => PPi + AMP + H+ + Phenylacetyl-CoA (rxn01842)

Class: Metabolism of Aromatic Compounds